Pathway figure: The pyrimydine biosynthetic pathway
Paper: Francisella Tularensis Metabolism and its Relation to Virulence. Karin Lederballe Meibom, et al. Front Microbiol. 2010;1:140. PMC3109416, F3

Caption: The pyrimydine biosynthetic pathway. Genes that have been identified in genetic screens (in vivo or in vitro) are underlined. Genes that have not been hit in any screen are in blue.
